Kinase: Plk2 (polo like kinase 2)
Species: Mus musculus
Database: PhosphoSitePlus kinase-substrate dataset
Notation: residue and position, then seven residues on each side, with modifiable residues in lower case

Substrates (2):
- Snca (synuclein, alpha): S129 SEAyEMPsEEGYQDY in Synuclein (in vivo)
- Adam17 (a disintegrin and metallopeptidase domain 17): S794 NsSTAAKsFEDLTDH (in vivo, human kinase)
